Organism: Homo sapiens

Regulation collected from pathway and interaction resources:
Binding partners, no direction known: NUDT18 [HPRD, IntAct, SPIKE; PMID 16189514, 19060904, 17145710]

Intercellular roles and location: intracellular, transmembrane

Target: EVI5L
Identifier: Q96CN4
Protein name: EVI5-like protein